MNXR117356: 17beta-hydroxysteroid:NADP+ 17-oxidoreductase

Reaction: a reduced two electron carrier + androst-4-ene-3,17-dione = 5alpha-androstan-3,17-dione + Acceptor
Not balanced or not checked.
Compounds:
- a reduced two electron carrier (MNXM36; metacycM:Donor-H2), H4*, charge 0, SMILES [H][*]([H])([H])[H]
- androst-4-ene-3,17-dione (MNXM730402; chebi:16422), C19H26O2, charge 0, SMILES C[C@]12CCC(=O)C=C1CC[C@@H]1[C@@H]2CC[C@]2(C)C(=O)CC[C@@H]12
- 5alpha-androstan-3,17-dione (MNXM730559; chebi:15994), C19H28O2, charge 0, SMILES C[C@]12CCC(=O)C[C@@H]1CC[C@@H]1[C@@H]2CC[C@]2(C)C(=O)CC[C@@H]12
- Acceptor (MNXM8975; keggC:C00028)
EC numbers: 1.3.99.5 (3-oxo-5alpha-steroid 4-dehydrogenase (acceptor))

The same reaction in each source database:
- MetaCyc RXN-12124 (17beta-hydroxysteroid:NADP+ 17-oxidoreductase): 5alpha-androstanedione + an oxidized electron carrier => androstenedione + a reduced two electron carrier
- ModelSEED rxn48390 (17beta-hydroxysteroid:NADP+ 17-oxidoreductase): Androstanedione + Acceptor = Androstenedione + Donor-H2
